Pathway figure: Locations of DNA base lesions govern TNR instability through BER
Paper: Trinucleotide repeat instability via DNA base excision repair. Yanhao Lai, et al. DNA Repair (Amst). ;93:102912-102912. PMC7586489, F1
Possible Homo sapiens genes, matched automatically to the figure's text: FEN1, POLB, OGG1

Caption: Oxidative stress leads to the formation of oxidized DNA base lesions, i.e., 8-oxoGs, in a CTG repeat tract. OGG1 removes 8-oxoGs leaving an abasic site that is 5′-incised by APE1. In the scenario where a base lesion occurs at the 5′-end of the repeat tract, Pol β performs multi-nucleotide gap-filling DNA synthesis to pass through the template hairpin, whereas FEN1 cleavage of the repeats is inhibited by the hairpin. This results in repeat expansions (the pathway on the left). On the other hand, a base lesion located in the middle of CTG repeats results in the formation of an upstream hairpin and a downstream hairpin along with two hairpins on the template. The upstream hairpin inhibits pol β DNA synthesis. The downstream hairpin is converted into a flap that is efficiently cleaved by FEN1, leading to repeat deletions (the pathway on the right) ().
